Candidate Homo sapiens genes, from OCR of the figure and alias matching: IFNGR1, IFNG, JAK1, IFNGR2, JAK2, CXCL9, CXCL10
Candidate Mus musculus genes, from OCR of the figure and alias matching: Ifngr1, Ifng, Jak1, Ifngr2, Jak2, Cxcl9, Cxcl10, Stat1

Caption: IFNγ signaling pathway genes. IFNγ binds to the IFNγ receptor (IFNGR) complex, recruiting JAK1 and JAK2 to the receptor complex and inducing the subsequent phosphorylation of STAT1. Then, phosphorylated STAT1 dimers translocate to the nucleus and induce the transcription of ISGs (interferon-stimulated genes) by binding GAS (IFN gamma-activated sequences) in the gene promotors. The IFNγ signaling pathway can be regulated at the epigenetic, transcriptional, posttranscriptional, and posttranslational levels
Paper: IFNγ signaling integrity in colorectal cancer immunity and immunotherapy. Wan Du, et al. Cell Mol Immunol. 2022 Jan;19(1):23-32. PMC8752802, F1
Pathway figure: IFNG signaling integrity in colorectal cancer immunity and immunotherapy
